Very-Long-Chain-Aldehydes (cpd28326) in ModelSEED biochemistry

formula C23H45OR, charge 0; SMILES *CCCCCCCCCCCCCCCCCCCCCCC=O

Synonyms: a very-long-chain aldehyde; a very-long-chain fatty aldehyde

MetaCyc Very-Long-Chain-Aldehydes

Consumed in:
- NADP + CoA + Very-Long-Chain-Aldehydes <=> NADPH + H+ + VERY-LONG-CHAIN-FATTY-ACYL-COA (rxn20882, EC 1.2.1.50)
- Very-Long-Chain-Aldehydes <=> CO + Alkanes (rxn20889, EC 4.1.99.5)
- Very-Long-Chain-Aldehydes <=> CO + Very-Long-Chain-Alkanes (rxn42784)